MNXR115596: 3-deoxy-D-manno-octulosonate aldolase

Reaction: pyruvate + D-arabinose = 3-deoxy-alpha-D-manno-oct-2-ulosonate
Mass and charge balanced.
EC numbers: 4.1.2.23 (3-deoxy-D-manno-octulosonate aldolase)

The same reaction in each source database:
- MetaCyc 4.1.2.23-RXN: 3-deoxy-alpha-D-manno-2-octulosonate = D-arabinopyranose + pyruvate
- Rhea 23340: 3-deoxy-alpha-D-manno-oct-2-ulosonate = D-arabinose + pyruvate
